MNXR97284: Digalactosyl-diacylglycerol galactohydrolase (18:1(9Z)/16:3(7Z,10Z,13Z))

Reaction: D-Galactose (MNXM1364488) + Monogalactosyldiacylglycerol (1-(9Z)-octadecenoyl,2-(7Z,10Z,13Z)-hexadecatrienoyl, 18:1(9Z)/16:3(7Z,10Z,13Z)) (MNXM147158) = Digalactosyldiacylglycerol (1-(9Z)-octadecenoyl,2-(7Z,10Z,13Z)-hexadecatrienoyl, 18:1(9Z)/16:3(7Z,10Z,13Z)) (MNXM146383) + H2O (WATER)
Not balanced or not checked.
Compounds:
- D-Galactose (MNXM1364488; biggM:gal), C6H12O6, charge 0, SMILES OC[C@H]1O[C@H](O)[C@H](O)[C@@H](O)[C@H]1O
- Monogalactosyldiacylglycerol (1-(9Z)-octadecenoyl,2-(7Z,10Z,13Z)-hexadecatrienoyl, 18:1(9Z)/16:3(7Z,10Z,13Z)) (MNXM147158; biggM:mgdg1819Z1637Z10Z13Z)
- Digalactosyldiacylglycerol (1-(9Z)-octadecenoyl,2-(7Z,10Z,13Z)-hexadecatrienoyl, 18:1(9Z)/16:3(7Z,10Z,13Z)) (MNXM146383; biggM:dgdg1819Z1637Z10Z13Z)
- H2O (WATER; mnx:WATER), H2O, charge 0, SMILES [H]O[H]

The same reaction in each source database:
- BiGG DGDGGH1819Z1637Z10Z13Z (Digalactosyl-diacylglycerol galactohydrolase (18:1(9Z)/16:3(7Z,10Z,13Z))): D-Galactose + Monogalactosyldiacylglycerol (1-(9Z)-octadecenoyl,2-(7Z,10Z,13Z)-hexadecatrienoyl, 18:1(9Z)/16:3(7Z,10Z,13Z)) = Digalactosyldiacylglycerol (1-(9Z)-octadecenoyl,2-(7Z,10Z,13Z)-hexadecatrienoyl, 18:1(9Z)/16:3(7Z,10Z,13Z)) + H2O H2O
